Regulator: CDK4
Type: protein
Organism: Homo sapiens
Identifier: P11802
Protein name: Cyclin-dependent kinase 4

Targets:
- CDK4 down-regulates MEF2C. PMID 21902831
- CDK4 down-regulates MEF2A by binding; acting in CyclinD/CDK4. PMID 21902831
- CDK4 down-regulates MEF2C by binding; acting in CyclinD/CDK4. PMID 21902831
- CDK4 down-regulates MEF2D by binding; acting in CyclinD/CDK4. PMID 21902831
- CDK4 down-regulates MYOD1 by binding; acting in CyclinD/CDK4. PMID 21902831
- CDK4 down-regulates MYOG by binding; acting in CyclinD/CDK4. PMID 21902831
- CDK4 is a component of CyclinD/CDK4 (complex). PMID 7736585
- CDK4 up-regulates the activity of CELF1 by phosphorylation at Ser302. PMID 16931514
- CDK4 up-regulates FOXM1 by phosphorylation at Thr620, Thr611, Ser4, Thr627. PMID 22094256
- CDK4 up-regulates the activity of FOXO1 by phosphorylation at Ser430. PMID 23469153
- CDK4 up-regulates the activity of GATA4 by phosphorylation at Ser160. PMID 25241353
- CDK4 up-regulates the activity of KAT2A by phosphorylation at Thr272, Ser372. PMID 32827753, PMID 24870244
- CDK4 up-regulates the activity of PAX3 by phosphorylation at Ser430. PMID 23469153
- CDK4 up-regulates PELP1 by phosphorylation at Ser991, Ser477. PMID 20807815
- CDK4 up-regulates the activity of RBL1 by phosphorylation at Ser650, Ser964, Thr369. PMID 12006580
- CDK4 up-regulates the activity of TFE3 by phosphorylation. PMID 32662822
- CDK4 up-regulates the activity of TFEB by phosphorylation. PMID 32662822
- CDK4 up-regulates the activity of TOB2 by phosphorylation at Ser254. PMID 32404348
- CDK4 up-regulates the activity of WDR77 by phosphorylation at Thr5. PMID 20951943
- CDK4 destabilizes APP by phosphorylation at Thr743. PMID 30881282
- CDK4 down-regulates BRCA1 by phosphorylation at Ser632; acting in CyclinD/CDK4. PMID 17334399
- CDK4 destabilizes GATA4 by phosphorylation at Ser105. PMID 21447557
- CDK4 down-regulates PRDX1 by phosphorylation at Thr90. PMID 11986303
- CDK4 down-regulates RASSF1 by phosphorylation at Ser207; acting in CyclinD/CDK4. PMID 18071316
- CDK4 down-regulates RB1 by phosphorylation at Ser795, Thr826, Ser811, Ser780, Ser249; acting in CyclinD/CDK4. PMID 23336272, PMID 9139732, PMID 15809340
- CDK4 down-regulates RUNX3 by phosphorylation at Ser356; acting in CyclinD/CDK4. PMID 19351720
- CDK4 down-regulates the activity of SMAD3 by phosphorylation at Thr8, Ser213, Thr179. PMID 15241418, PMID 19114991
- CDK4 down-regulates SMAD3 by phosphorylation at Ser213, Thr8. PMID 19114991
- CDK4 acts, with unknown effect, on SMAD3 by phosphorylation at Ser204, Ser208. PMID 15241418